Caption: Participation of DHTKD1-encoded 2-oxoadipate dehydrogenase (OADH) in the tryptophan catabolism pathway, as an alternative to de novo NAD+ biosynthesis from tryptophan. Dashed lines represent multistep processes, the vitamins and their natural derivatives are shown in bold red, and the enzymes mentioned in the text are shown in bold black text. Nicotinamide/nicotinic acid mononucleotide adenylyl transferase (NMNAT) and NAD synthase catalyze the indicated steps of NAD+ biosynthesis.
Paper: The Therapeutic Potential of Vitamins B1, B3 and B6 in Charcot–Marie–Tooth Disease with the Compromised Status of Vitamin-Dependent Processes. Victoria Bunik. Biology (Basel). 2023 Jul;12(7):897. PMC10376249, F2
Pathway figure: Therapeutic Potential of Vitamins B1, B3 and B6 in Charcot–Marie–Tooth Disease with the Compromised Status of Vitamin-Dependent Processes
